# chemokine
Organism: Homo sapiens
Source: HGNC, functional category of intercellular communication
Parent category: ligand

Members (42):
CCL1, CCL11, CCL13, CCL14, CCL15, CCL16, CCL17, CCL18, CCL19, CCL2, CCL20, CCL21, CCL22, CCL23, CCL24, CCL25, CCL26, CCL27, CCL28, CCL3, CCL3L1, CCL4, CCL4L1, CCL5, CCL7, CCL8, CX3CL1, CXCL1, CXCL10, CXCL11, CXCL12, CXCL13, CXCL14, CXCL17, CXCL2, CXCL3, CXCL5, CXCL6, CXCL8, CXCL9, XCL1, XCL2